Curated chemical-gene interactions, Comparative Toxicogenomics Database (part 1 of 2)
Organism: Homo sapiens

The compound results in increased expression of mRNA:
- B4GALT1, CCL2, CCL20, CXCL2, EDN1, OLR1, PDGFB, TAP1, TNFAIP3, TNFRSF9, VCAM1 (PMID 35724838)
- AKR1B10, AKR1C1, CXCL1, CXCL8, DUSP1, IL1A (PMID 30806763)
- CYP2A6, CYP2C19, CYP2C9 (PMID 24830941)
- UGT1A6, UGT1A9, UGT2B7 (PMID 10220484)
- ABCC1, ABCC2 (PMID 11836020)
- GPX4, SLC7A11 (PMID 37716422)
- ABCG2 (PMID 17077187)
- CYP1A1 (PMID 15608132)
- FTH1 (PMID 23829535)
- GCLC (PMID 27178040)
- GCLM (PMID 12081989)
- GSTP1 (PMID 15533597)
- HBG1 (PMID 21464371)
- HMOX1 (PMID 10874044)
- HSF1 (PMID 30309986)
- NQO1 (PMID 18417180)
- TXNRD1 (PMID 12949356)

The compound results in increased expression of protein:
- CCND1, CDK4, NQO1 (PMID 26878773)
- CYCS, H2AX, TP53 (PMID 35123993)
- CYP2C19, CYP2C9, FOS (PMID 24830941)
- DDIT3, SRXN1, TNFAIP3 (PMID 35724838)
- ABCC1, ABCC2 (PMID 11836020)
- CD86, KEAP1 (PMID 19033392)
- GPX4, SLC7A11 (PMID 37716422)
- KDR, SP1 (PMID 36206955)
- ABCG2 (PMID 17077187)
- BCL2 (PMID 22275372)
- GSTM1 (PMID 21443188)
- HMOX1 (PMID 18482591)
- NFE2L1 (PMID 33838154)
- NFE2L2 (PMID 12446695)
- SOD2 (PMID 31423616)
- SQSTM1 (PMID 23589329)

The compound results in decreased expression of mRNA:
- GCLC, GCLM, MAFG, NQO1, PRKAG2, SQSTM1, SRXN1, TRIB3, TXNRD1, VEGFA (PMID 35724838)
- IL2, IL2RA (PMID 23945499)

The compound results in increased activity of protein:
- CYP1A1 (PMID 15608132)
- GSR (PMID 12572858)
- NFE2L2 (PMID 19715681)
- NQO1 (PMID 9029048)
- UGT1A6 (PMID 12948865)

The compound affects the localization of protein:
- BACH1 (PMID 28645578)
- GABPA (PMID 16308312)
- NFE2L2 (PMID 25003661)

The compound results in increased phosphorylation of protein:
- JUND, MAPK1, MAPK3 (PMID 24830941)

The compound results in increased secretion of protein:
- CCL5, IL16 (PMID 30806763)

The compound results in increased expression of mRNA alternative form:
- CES1 (PMID 19715681)

The compound results in increased expression of exon:
- EPHX1 (PMID 24704207)

The compound results in increased expression of protein alternative form:
- EPHX1 (PMID 24704207)

The compound affects the expression of mRNA:
- GCLC (PMID 15946948)

The compound results in decreased expression of protein:
- IL2RA (PMID 23945499)

Interactions in context:
- AHR protein promotes the reaction [the compound results in increased expression of ABCG2 protein] (PMID 17077187)
- AHR protein promotes the reaction [the compound results in increased expression of UGT1A6 mRNA] (PMID 12948865)
- the compound inhibits the reaction [[6-fluorotestosterone co-treated with Norgestrel] binds to and results in increased activity of AR protein] (PMID 33049310)
- the compound inhibits the reaction [Metribolone results in increased activity of AR protein] (PMID 18324785)
- the compound promotes the reaction [benzyloxycarbonylleucyl-leucyl-leucine aldehyde results in increased ubiquitination of BACH1 protein] (PMID 28645578)
- [ferric chloride results in increased oxidation of the compound] promotes the reaction [the compound analog binds to BACH1 protein] (PMID 28645578)
- the compound inhibits the reaction [sodium arsenite results in increased expression of BAX protein] (PMID 26878773)
- the compound inhibits the reaction [Atorvastatin results in decreased expression of BCL2 protein] (PMID 31423616)
- the compound inhibits the reaction [sodium arsenite results in decreased expression of BCL2 protein] (PMID 26878773)
- the compound inhibits the reaction [Atorvastatin results in increased cleavage of CASP3 protein] (PMID 31423616)
- the compound inhibits the reaction [hydroquinone results in increased cleavage of CASP3 protein] (PMID 35123993)
- the compound inhibits the reaction [pterostilbene results in increased activity of CASP3 protein] (PMID 25341683)
- the compound inhibits the reaction [sodium arsenite results in increased activity of CASP3 protein] (PMID 26878773)
- solanesol promotes the reaction [the compound inhibits the reaction [Ethanol results in increased cleavage of CASP3 protein]] (PMID 25645596)
- the compound inhibits the reaction [pterostilbene results in increased activity of CASP4 protein] (PMID 25341683)
- the compound inhibits the reaction [sodium arsenite results in decreased activity of CAT protein] (PMID 26878773)
- the compound promotes the reaction [sodium arsenite results in increased expression of CCND1 protein] (PMID 26878773)
- the compound inhibits the reaction [sodium arsenite results in decreased expression of CDK4 protein] (PMID 26878773)
- the compound results in increased expression of and results in increased activity of CES1 protein alternative form (PMID 19715681)
- NFE2L2 protein affects the reaction [the compound results in increased expression of CES1 mRNA alternative form] (PMID 19715681)
- 1,2-bis(2-aminophenoxy)ethane-N,N,N',N'-tetraacetic acid inhibits the reaction [the compound promotes the reaction [CREBBP protein binds to NFE2L2 protein]] (PMID 21443188)
- the compound promotes the reaction [CREBBP protein binds to NFE2L2 protein] (PMID 21443188)
- Egtazic Acid inhibits the reaction [the compound promotes the reaction [CREBBP protein binds to NFE2L2 protein]] (PMID 21443188)
- CREG2 gene SNP affects the susceptibility to the compound (PMID 25622337)
- the compound inhibits the reaction [KEAP1 protein binds to CUL3 protein] (PMID 18417180)
- the compound inhibits the reaction [Atorvastatin affects the localization of CYCS protein] (PMID 31423616)
- the compound inhibits the reaction [hydroquinone results in increased expression of CYCS protein] (PMID 35123993)
- the compound inhibits the reaction [Tetrachlorodibenzodioxin results in increased activity of CYP1A1 protein] (PMID 16581943)
- the compound inhibits the reaction [Tetrachlorodibenzodioxin results in increased expression of CYP1A1 mRNA] (PMID 16581943)
- the compound promotes the reaction [Tetrachlorodibenzodioxin results in increased activity of CYP1A1 protein] (PMID 16581943)
- the compound promotes the reaction [Tetrachlorodibenzodioxin results in increased expression of CYP1A1 mRNA] (PMID 16581943)
- FH535 inhibits the reaction [the compound results in increased expression of CYP1A1 mRNA] (PMID 25174530)
- Resveratrol inhibits the reaction [the compound results in increased activity of CYP1A1 protein] (PMID 16581943)
- Resveratrol inhibits the reaction [the compound results in increased expression of CYP1A1 mRNA] (PMID 16581943)
- 2-(2-amino-3-methoxyphenyl)-4H-1-benzopyran-4-one inhibits the reaction [the compound results in increased expression of CYP2C9 mRNA] (PMID 24830941)
- the compound promotes the reaction [FOS protein binds to CYP2C9 promoter] (PMID 24830941)
- the compound promotes the reaction [JUND protein binds to CYP2C9 promoter] (PMID 24830941)
- the compound promotes the reaction [JUND protein modified form binds to CYP2C9 promoter] (PMID 24830941)
- JUND mutant form inhibits the reaction [the compound results in increased expression of CYP2C9 mRNA] (PMID 24830941)
- pyrazolanthrone inhibits the reaction [the compound results in increased expression of CYP2C9 mRNA] (PMID 24830941)
- the compound inhibits the reaction [pterostilbene results in increased expression of DDIT3 protein] (PMID 25341683)
- the compound inhibits the reaction [arsenite results in increased expression of and results in increased secretion of EGF protein] (PMID 36343453)
- the compound inhibits the reaction [pterostilbene results in increased phosphorylation of EIF2AK3 protein] (PMID 25341683)
- NFE2L2 mutant form inhibits the reaction [the compound results in increased expression of EPHX1 exon] (PMID 24704207)
- the compound binds to and results in increased activity of ESR1 protein (PMID 33049310)
- the compound binds to and results in increased activity of ESR2 protein (PMID 33049310)
- 2-(2-amino-3-methoxyphenyl)-4H-1-benzopyran-4-one inhibits the reaction [the compound results in increased expression of FOS protein] (PMID 24830941)
- 2-(4-morpholinyl)-8-phenyl-4H-1-benzopyran-4-one inhibits the reaction [the compound results in increased expression of FTH1 mRNA] (PMID 23829535)
- PTEN protein affects the reaction [the compound results in increased expression of FTH1 mRNA] (PMID 23829535)
- Wortmannin inhibits the reaction [the compound results in increased expression of FTH1 mRNA] (PMID 23829535)
- [2,2',4,4'-tetrabromodiphenyl ether co-treated with the compound] results in increased expression of GCLM mRNA (PMID 25305463)
- the compound promotes the reaction [Tetradecanoylphorbol Acetate results in increased expression of GCLM mRNA] (PMID 24632381)
- the compound inhibits the reaction [Matrines results in decreased expression of GPX4 mRNA] (PMID 37716422)
- the compound inhibits the reaction [Matrines results in decreased expression of GPX4 protein] (PMID 37716422)
- the compound inhibits the reaction [sodium arsenite results in decreased activity of GSR protein] (PMID 24970285)
- the compound inhibits the reaction [hydroquinone results in increased expression of H2AX protein] (PMID 35123993)
- 1,2-bis(2-aminophenoxy)ethane-N,N,N',N'-tetraacetic acid inhibits the reaction [the compound promotes the reaction [NFE2L2 protein binds to HMOX1 promoter]] (PMID 21443188)
- 1,2-bis(2-aminophenoxy)ethane-N,N,N',N'-tetraacetic acid inhibits the reaction [the compound results in increased expression of HMOX1 mRNA] (PMID 21443188)
- 2,2',4,4'-tetrabromodiphenyl ether promotes the reaction [the compound results in increased expression of HMOX1 mRNA] (PMID 25305463)
- [the compound co-treated with Buthionine Sulfoximine] results in increased expression of HMOX1 mRNA (PMID 18227147)
- the compound promotes the reaction [NFE2L2 protein binds to HMOX1 promoter] (PMID 21443188)
- the compound promotes the reaction [sodium arsenite results in increased expression of HMOX1 protein] (PMID 26878773)
- brusatol inhibits the reaction [the compound results in increased expression of HMOX1 protein] (PMID 33465425)
- Calcium affects the reaction [the compound results in increased expression of HMOX1 mRNA] (PMID 21443188)
- Calcium Chloride promotes the reaction [the compound results in increased expression of HMOX1 mRNA] (PMID 21443188)
- Egtazic Acid inhibits the reaction [the compound promotes the reaction [NFE2L2 protein binds to HMOX1 promoter]] (PMID 21443188)
- Egtazic Acid inhibits the reaction [the compound results in increased expression of HMOX1 mRNA] (PMID 21443188)
- ferric chloride promotes the reaction [the compound results in increased expression of HMOX1 protein] (PMID 28645578)
- NFE2L2 mutant form inhibits the reaction [the compound results in increased expression of HMOX1 mRNA] (PMID 10874044)
- the compound inhibits the reaction [pterostilbene results in increased expression of HSPA5 protein] (PMID 25341683)
- the compound inhibits the reaction [IL1B protein results in increased expression of ICAM1 protein] (PMID 35724838)
- the compound inhibits the reaction [TNF protein results in increased expression of ICAM1 protein] (PMID 35724838)
- the compound inhibits the reaction [lipopolysaccharide, E coli O55-B5 results in increased expression of IL12A mRNA] (PMID 25680285)
- the compound inhibits the reaction [lipopolysaccharide, E coli O55-B5 results in increased secretion of [IL12B protein binds to IL12A protein]] (PMID 25680285)
- NFE2L2 mutant form inhibits the reaction [the compound inhibits the reaction [lipopolysaccharide, E coli O55-B5 results in increased expression of IL12A mRNA]] (PMID 25680285)
- NFE2L2 mutant form inhibits the reaction [the compound inhibits the reaction [lipopolysaccharide, E coli O55-B5 results in increased secretion of [IL12B protein binds to IL12A protein]]] (PMID 25680285)
- the compound inhibits the reaction [lipopolysaccharide, E coli O55-B5 results in increased expression of IL12B mRNA] (PMID 25680285)
- the compound inhibits the reaction [lipopolysaccharide, E coli O55-B5 results in increased secretion of IL12B protein] (PMID 25680285)
- the compound inhibits the reaction [lipopolysaccharide, E coli O55-B5 results in increased secretion of [IL23A protein binds to IL12B protein]] (PMID 25680285)
- NFE2L2 mutant form inhibits the reaction [the compound inhibits the reaction [lipopolysaccharide, E coli O55-B5 results in increased expression of IL12B mRNA]] (PMID 25680285)
- the compound promotes the reaction [Oxygen deficiency results in increased expression of IL17D protein] (PMID 34023435)
- the compound inhibits the reaction [IL1B protein affects the localization of NFKBIA protein] (PMID 35724838)
- the compound inhibits the reaction [IL1B protein affects the localization of RELA protein] (PMID 35724838)
- the compound inhibits the reaction [IL1B protein results in increased expression of TNFAIP3 protein] (PMID 35724838)
- the compound results in decreased expression of and results in decreased secretion of IL2 protein (PMID 23945499)
- the compound promotes the reaction [Oxygen deficiency results in increased expression of IL4 protein] (PMID 34023435)
- the compound inhibits the reaction [2,2',4,4'-tetrabromodiphenyl ether results in increased secretion of IL6 protein] (PMID 25305463)
- the compound promotes the reaction [Oxygen deficiency results in increased expression of IL6 protein] (PMID 34023435)
- pyrazolanthrone inhibits the reaction [the compound results in increased phosphorylation of JUND protein] (PMID 24830941)
- [cyanoginosin LR co-treated with the compound] results in increased expression of KDR protein (PMID 36206955)
- the compound inhibits the reaction [KEAP1 protein results in increased ubiquitination of NFE2L2 protein] (PMID 18417180)
- the compound promotes the reaction [KEAP1 protein binds to NFE2L2 protein] (PMID 18417180)
- KEAP1 protein mutant form inhibits the reaction [the compound results in increased expression of and results in increased activity of NFE2L2 protein] (PMID 23589329)
- KEAP1 protein mutant form results in decreased susceptibility to the compound (PMID 23589329)
- KEAP1 protein promotes the reaction [the compound results in increased expression of and results in increased activity of NFE2L2 protein] (PMID 23589329)
- 2-(2-amino-3-methoxyphenyl)-4H-1-benzopyran-4-one inhibits the reaction [the compound results in increased phosphorylation of MAPK1 protein] (PMID 24830941)
- the compound inhibits the reaction [arsenite results in increased phosphorylation of MAPK1 protein] (PMID 36343453)
- 2-(2-amino-3-methoxyphenyl)-4H-1-benzopyran-4-one inhibits the reaction [the compound results in increased phosphorylation of MAPK3 protein] (PMID 24830941)
- the compound inhibits the reaction [arsenite results in increased phosphorylation of MAPK3 protein] (PMID 36343453)
- 1,2-bis(2-aminophenoxy)ethane-N,N,N',N'-tetraacetic acid inhibits the reaction [the compound results in increased activity of NFE2L2 protein] (PMID 21443188)
- the compound affects the localization of and results in increased activity of NFE2L2 protein (PMID 21443188, 23945499)
- the compound inhibits the reaction [Atorvastatin results in decreased expression of NFE2L2 protein] (PMID 31423616)
- the compound inhibits the reaction [benzyloxycarbonylleucyl-leucyl-leucine aldehyde results in increased ubiquitination of NFE2L2 protein] (PMID 28645578)
- the compound inhibits the reaction [Matrines results in decreased expression of NFE2L2 protein] (PMID 37716422)
- the compound promotes the reaction [arsenite results in increased expression of NFE2L2 protein] (PMID 36343453)
- the compound promotes the reaction [hydroquinone results in increased expression of NFE2L2 protein] (PMID 35123993)
- the compound promotes the reaction [NFE2L2 protein binds to NQO1 promoter] (PMID 22275372)
- the compound promotes the reaction [Oxygen deficiency results in increased expression of NFE2L2 protein] (PMID 34023435)
- the compound promotes the reaction [pterostilbene results in increased phosphorylation of NFE2L2 protein] (PMID 25341683)
- [the compound results in increased activity of NFE2L2 protein] which results in decreased susceptibility to arsenite (PMID 22476201)
- the compound results in increased expression of and affects the localization of NFE2L2 protein (PMID 21464371, 35724838)
- the compound results in increased expression of and results in increased activity of NFE2L2 protein (PMID 23589329, 25680285, 30806763)
- [the compound results in increased expression of NFE2L2 protein] which results in decreased susceptibility to Oxidopamine (PMID 16092930)
- the compound results in increased stability of and affects the localization of NFE2L2 protein (PMID 23707609)
- brusatol inhibits the reaction [the compound results in increased expression of NFE2L2 protein] (PMID 33465425)

Compound: 2-tert-butylhydroquinone (MeSH C018855)
